Reaction: 4 H(+) (MNXM1) + perillate (MNXM2414) + ATP (MNXM3) + CoA (MNXM727276) = ADP (MNXM40333) + perillyl-coenzyme A (MNXM736862) + phosphate (MNXM9)
Mass and charge balanced.

The same reaction in each source database:
- ModelSEED: ATP + CoA + Perillic acid = ADP + Phosphate + Perillyl-CoA

Names: perillic acid:CoA ligase (ADP-forming); R06367
EC numbers: 6.2.1.-
Source identifiers: ModelSEED rxn04235, ModelSEED rxn07101
MetaNetX MNXR149548
